# hsa-miR-548ah-3p

Organism: Homo sapiens
Source: miRTarBase
Content: experimentally tested microRNA to target interactions; genes are those of the organism named

Weak evidence from HITS-CLIP, PMID 19536157 (12):
LAMTOR1, CCBE1, ZNF749, PKIA, ZNF460, WTIP, TMLHE, PPIP5K2, SNX12, G2E3, DGKE, CKS2

Weak evidence from HITS-CLIP, PMID 21572407 (1):
MRPS10

Weak evidence from HITS-CLIP, PMID 23313552 (20):
- HYCC2 (hyccin PI4KA lipid kinase complex subunit 2)
- ELAPOR1 (endosome-lysosome associated apoptosis and autophagy regulator 1)
- SCIMP (SLP adaptor and CSK interacting membrane protein)
- NHLRC2 (NHL repeat containing 2)
- XRN2 (5'-3' exoribonuclease 2)
- DGS2 (DiGeorge syndrome/velocardiofacial syndrome complex 2)
- MRO (maestro)
- SOAT1 (sterol O-acyltransferase 1)
- MAP3K1 (mitogen-activated protein kinase kinase kinase 1)
- KCNJ15 (potassium inwardly rectifying channel subfamily J member 15)
- TJP1 (tight junction protein 1)
- TRIM45 (tripartite motif containing 45)
- ZFHX3 (zinc finger homeobox 3)
- RSRC1 (arginine and serine rich coiled-coil 1)
- ZNF574 (zinc finger protein 574)
- SEMA4D (semaphorin 4D)
- TOR1AIP2 (torsin 1A interacting protein 2)
- LONRF3 (LON peptidase N-terminal domain and ring finger 3)
- HHIP (hedgehog interacting protein)
- RPL10A (ribosomal protein L10a)

Weak evidence from HITS-CLIP, PMID 23824327 (80):
- ZIC2 (Zic family zinc finger 2)
- ADAM17 (ADAM metallopeptidase domain 17)
- OXSR1 (oxidative stress responsive kinase 1)
- FDX1 (ferredoxin 1)
- ZNF581 (zinc finger protein 581)
- CTDSPL2 (CTD small phosphatase like 2)
- FAXC (failed axon connections homolog, metaxin like GST domain containing)
- AMPD3 (adenosine monophosphate deaminase 3)
- IFT56 (intraflagellar transport 56)
- ASH1L (ASH1 like histone lysine methyltransferase)
- ASAP2 (ArfGAP with SH3 domain, ankyrin repeat and PH domain 2)
- INTU (inturned planar cell polarity protein)
- UNC93A (unc-93 homolog A)
- SIX4 (SIX homeobox 4)
- ETV3 (ETS variant transcription factor 3)
- PDGFRA (platelet derived growth factor receptor alpha)
- RESF1 (retroelement silencing factor 1)
- ARLN (allregulin)
- UFM1 (ubiquitin fold modifier 1)
- ZNF608 (zinc finger protein 608)
- CDKL2 (cyclin dependent kinase like 2)
- GIN1 (gypsy retrotransposon integrase 1)
- LMBR1 (limb development membrane protein 1)
- SLCO3A1 (solute carrier organic anion transporter family member 3A1)
- ESR1 (estrogen receptor 1)
- PGM2 (phosphoglucomutase 2)
- CD300LD-AS1 (CD300LD antisense RNA 1)
- ENAH (ENAH actin regulator)
- RNF2 (ring finger protein 2)
- CCDC158 (coiled-coil domain containing 158)
- ATF6B (activating transcription factor 6 beta)
- KDM5A (lysine demethylase 5A)
- IGF2BP1 (insulin like growth factor 2 mRNA binding protein 1)
- PPP2R5E (protein phosphatase 2 regulatory subunit B'epsilon)
- NUDT21 (nudix hydrolase 21)
- XKR6 (XK related 6)
- VCAM1 (vascular cell adhesion molecule 1)
- EMP2 (epithelial membrane protein 2)
- GBP6 (guanylate binding protein family member 6)
- NHSL1 (NHS like 1)
- PSPC1 (paraspeckle component 1)
- SPATS2L (spermatogenesis associated serine rich 2 like)
- SUB1 (SUB1 regulator of transcription)
- GMPR (guanosine monophosphate reductase)
- SLC25A11 (solute carrier family 25 member 11)
- LIMD1 (LIM domain containing 1)
- CCDC117 (coiled-coil domain containing 117)
- ZBTB10 (zinc finger and BTB domain containing 10)
- VDR (vitamin D receptor)
- GGCX (gamma-glutamyl carboxylase)
- CD59 (CD59 molecule (CD59 blood group))
- NUDCD3 (NudC domain containing 3)
- FUNDC2 (FUN14 domain containing 2)
- ANAPC16 (anaphase promoting complex subunit 16)
- TCF24 (transcription factor 24)
- MEF2C (myocyte enhancer factor 2C)
- CTNNA3 (catenin alpha 3)
- CXCR5 (C-X-C motif chemokine receptor 5)
- SYT2 (synaptotagmin 2)
- BTBD3 (BTB domain containing 3)
- CLN8 (CLN8 transmembrane ER and ERGIC protein)
- CLNK (cytokine dependent hematopoietic cell linker)
- STX4 (syntaxin 4)
- TRMT9B (tRNA methyltransferase 9B (putative))
- MICA (MHC class I polypeptide-related sequence A)
- LNPK (lunapark, ER junction formation factor)
- CDC14B (cell division cycle 14B)
- SERBP1 (SERPINE1 mRNA binding protein 1)
- KCNK10 (potassium two pore domain channel subfamily K member 10)
- ZNF99 (zinc finger protein 99)
- HINT1 (histidine triad nucleotide binding protein 1)
- GRIK4 (glutamate ionotropic receptor kainate type subunit 4)
- ZYG11B (zyg-11 family member B, cell cycle regulator)
- ZNF566 (zinc finger protein 566)
- ZNF583 (zinc finger protein 583)
- PNRC1 (proline rich nuclear receptor coactivator 1)
- PKN2 (protein kinase N2)
- PLXNA4 (plexin A4)
- ZNF280B (zinc finger protein 280B)
- PDCD4 (programmed cell death 4)

Weak evidence from HITS-CLIP, PMID 24906430 (2):
ATP9A ZRANB1

Weak evidence from HITS-CLIP, PMID 27418678 (6):
KIF1B, KLHDC10, MAPKAPK5, ZNF607, IGSF9, GNPTAB

Weak evidence from PAR-CLIP, PMID 20371350 (21):
- ARID1A (AT-rich interaction domain 1A)
- ATF7IP (activating transcription factor 7 interacting protein)
- DDX21 (DExD-box helicase 21)
- DEPDC1B (DEP domain containing 1B)
- EIF2S2 (eukaryotic translation initiation factor 2 subunit beta)
- GRB2 (growth factor receptor bound protein 2)
- GSKIP (GSK3B interacting protein)
- HOXA9 (homeobox A9)
- KHSRP (KH-type splicing regulatory protein)
- MKNK2 (MAPK interacting serine/threonine kinase 2)
- MPZL1 (myelin protein zero like 1)
- MTMR3 (myotubularin related protein 3)
- NRBF2 (nuclear receptor binding factor 2)
- OTUD4 (OTU deubiquitinase 4)
- PHF19 (PHD finger protein 19)
- PSAT1 (phosphoserine aminotransferase 1)
- RPS16 (ribosomal protein S16)
- SKI (SKI proto-oncogene)
- TENT4A (terminal nucleotidyltransferase 4A)
- TGFBR3 (transforming growth factor beta receptor 3)
- TMEM64 (transmembrane protein 64)

Weak evidence from PAR-CLIP, PMID 21572407 (31):
- TVP23C (trans-golgi network vesicle protein 23 homolog C)
- RAB5IF (RAB5 interacting factor)
- ARK2N (arkadia (RNF111) N-terminal like PKA signaling regulator 2N)
- DYNC1LI2 (dynein cytoplasmic 1 light intermediate chain 2)
- RECK (reversion inducing cysteine rich protein with kazal motifs)
- MTF2 (metal response element binding transcription factor 2)
- CBFB (core-binding factor subunit beta)
- SNCB (synuclein beta)
- SPPL3 (signal peptide peptidase like 3)
- ZNF829 (zinc finger protein 829)
- MFAP3 (microfibril associated protein 3)
- MOB1B (MOB kinase activator 1B)
- CNIH1 (cornichon family member 1)
- ARF1 (ARF GTPase 1)
- DAZAP1 (DAZ associated protein 1)
- LLGL2 (LLGL scribble cell polarity complex component 2)
- YY2 (YY2 transcription factor)
- SLC25A43 (solute carrier family 25 member 43)
- SPC25 (SPC25 component of NDC80 kinetochore complex)
- GTF2B (general transcription factor IIB)
- SLC35D1 (solute carrier family 35 member D1)
- FHIP2A (FHF complex subunit HOOK interacting protein 2A)
- SYNCRIP (synaptotagmin binding cytoplasmic RNA interacting protein)
- GPC4 (glypican 4)
- TSPAN3 (tetraspanin 3)
- RGPD4 (RANBP2 like and GRIP domain containing 4)
- ALG1 (ALG1 chitobiosyldiphosphodolichol beta-mannosyltransferase)
- PDZD8 (PDZ domain containing 8)
- TM7SF3 (transmembrane 7 superfamily member 3)
- ZSCAN12 (zinc finger and SCAN domain containing 12)
- VEZF1 (vascular endothelial zinc finger 1)

Weak evidence from PAR-CLIP, PMID 22012620 (20):
MKRN3, PTBP3, ELK3, TRIM72, TBC1D22B, SEMA4F, ICOSLG, MGARP, CABLES1, HAS3, COL4A3, TRUB1, TMEM18, ZNF100, SAR1B, RASGEF1A, ZNF81, FANCC, FBLN2, ERI1

Weak evidence from PAR-CLIP, PMID 22100165 (39):
- ABHD2 (abhydrolase domain containing 2, acylglycerol lipase)
- ACSL3 (acyl-CoA synthetase long chain family member 3)
- ADAMTS5 (ADAM metallopeptidase with thrombospondin type 1 motif 5)
- CCDC9B (coiled-coil domain containing 9B)
- CD1D (CD1d molecule)
- CHMP1B (charged multivesicular body protein 1B)
- COA8 (cytochrome c oxidase assembly factor 8)
- CRNKL1 (crooked neck pre-mRNA splicing factor 1)
- DENND4C (DENN domain containing 4C)
- DNAAF3 (dynein axonemal assembly factor 3)
- EXD2 (exonuclease 3'-5' domain containing 2)
- EXOC2 (exocyst complex component 2)
- FOXN2 (forkhead box N2)
- FRMD5 (FERM domain containing 5)
- GABRB3 (gamma-aminobutyric acid type A receptor subunit beta3)
- GJD3 (gap junction protein delta 3)
- GPC5 (glypican 5)
- GSR (glutathione-disulfide reductase)
- HAUS6 (HAUS augmin like complex subunit 6)
- HSBP1 (heat shock factor binding protein 1)
- HSPA14 (heat shock protein family A (Hsp70) member 14)
- ILDR1 (immunoglobulin like domain containing receptor 1)
- IMP3 (IMP U3 small nucleolar ribonucleoprotein 3)
- LMAN1 (lectin, mannose binding 1)
- MTPAP (mitochondrial poly(A) polymerase)
- P2RY10 (P2Y receptor family member 10)
- PALM2AKAP2 (PALM2 and AKAP2 fusion)
- PGK1 (phosphoglycerate kinase 1)
- PTPRG (protein tyrosine phosphatase receptor type G)
- RABIF (RAB interacting factor)
- RCC2 (regulator of chromosome condensation 2)
- SNAI2 (snail family transcriptional repressor 2)
- ST6GAL2 (ST6 beta-galactoside alpha-2,6-sialyltransferase 2)
- TEX55 (testis expressed 55)
- TMCC3 (transmembrane and coiled-coil domain family 3)
- TNFAIP3 (TNF alpha induced protein 3)
- TNFSF15 (TNF superfamily member 15)
- ZC3HAV1L (ZC3HAV1 like)
- ZNF207 (zinc finger protein 207)

Weak evidence from PAR-CLIP, PMID 22291592 (1):
ZNF652

Weak evidence from PAR-CLIP, PMID 23446348 (17):
- AMER1 (APC membrane recruitment protein 1)
- BCAT1 (branched chain amino acid transaminase 1)
- EIF1AX (eukaryotic translation initiation factor 1A X-linked)
- FBXL13 (F-box and leucine rich repeat protein 13)
- HES7 (hes family bHLH transcription factor 7)
- HMGN2 (high mobility group nucleosomal binding domain 2)
- ID4 (inhibitor of DNA binding 4)
- MRGBP (MRG domain binding protein)
- MYBPC1 (myosin binding protein C1)
- MYO6 (myosin VI)
- NHLRC3 (NHL repeat containing 3)
- PSMA2 (proteasome 20S subunit alpha 2)
- PURA (purine rich element binding protein A)
- RARB (retinoic acid receptor beta)
- SSU72 (SSU72 homolog, RNA polymerase II CTD phosphatase)
- YES1 (YES proto-oncogene 1, Src family tyrosine kinase)
- ZNF620 (zinc finger protein 620)

Weak evidence from PAR-CLIP, PMID 23592263 (21):
ABCE1, BMAL1, CDKN1B, FEM1C, GRK2, HSPA5, IER2, IGF2BP3, KANSL1, M6PR, NEK7, POGK, RHOB, SKIL, SLC71A2, SOX4, SUZ12, TM9SF3, TSC22D2, UGCG, WEE1

Weak evidence from PAR-CLIP, PMID 24398324 (3):
- CELSR3 (cadherin EGF LAG seven-pass G-type receptor 3)
- HSPA1B (heat shock protein family A (Hsp70) member 1B)
- KRAS (KRas proto-oncogene, GTPase)

Weak evidence from PAR-CLIP, PMID 26701625 (5):
- HMGB1 (high mobility group box 1)
- HMGA2 (high mobility group AT-hook 2)
- PHF12 (PHD finger protein 12)
- SLC16A1 (solute carrier family 16 member 1)
- GATM (glycine amidinotransferase)

Weak evidence from PAR-CLIP, PMID 27292025 (12):
- CAMLG (calcium modulating ligand)
- CAPZA1 (capping actin protein of muscle Z-line subunit alpha 1)
- CNNM3 (cyclin and CBS domain divalent metal cation transport mediator 3)
- HCFC1 (host cell factor C1)
- IL6R (interleukin 6 receptor)
- PF4 (platelet factor 4)
- PHAF1 (phagophore assembly factor 1)
- PHB2 (prohibitin 2)
- PTPRB (protein tyrosine phosphatase receptor type B)
- RIMS4 (regulating synaptic membrane exocytosis 4)
- SUGT1 (SGT1 assembly cochaperone of MIS12 kinetochore complex)
- TRIM35 (tripartite motif containing 35)
